Organism: Xanthomonas oryzae pv. oryzae (strain PXO99A)

Member: Phospho-N-acetylmuramoyl-pentapeptide-transferase, gene mraY (PXO_04369), UniProt B2SNZ1, EC 2.7.8.13
  UDP-N-acetyl-alpha-D-muramoyl-L-alanyl-gamma-D-glutamyl-meso-2,6-diaminopimeloyl-D-alanyl-D-alanine + di-trans,octa-cis-undecaprenyl phosphate = di-trans,octa-cis-undecaprenyl diphospho-N-acetyl-alpha-D-muramoyl-L-alanyl-D-glutamyl-meso-2,6-diaminopimeloyl-D-alanyl-D-alanine + UMP [RHEA:28386]
  Cofactors: Mg(2+)
  Location: Cell inner membrane; Multi-pass membrane protein
  Function: Catalyzes the initial step of the lipid cycle reactions in the biosynthesis of the cell wall peptidoglycan: transfers peptidoglycan precursor phospho-MurNAc-pentapeptide from UDP-MurNAc-pentapeptide onto the lipid carrier undecaprenyl phosphate, yielding undecaprenyl-pyrophosphoryl-MurNAc-pentapeptide, known as lipid I.
  Evidence for the pathway: by sequence model
Member: UDP-N-acetylglucosamine 1-carboxyvinyltransferase, gene murA (PXO_02234), UniProt B2SJY7, EC 2.5.1.7
  phosphoenolpyruvate + UDP-N-acetyl-alpha-D-glucosamine = UDP-N-acetyl-3-O-(1-carboxyvinyl)-alpha-D-glucosamine + phosphate [RHEA:18681]
  Location: Cytoplasm
  Function: Cell wall formation. Adds enolpyruvyl to UDP-N-acetylglucosamine.
  Evidence for the pathway: by sequence model
Member: UDP-N-acetylenolpyruvoylglucosamine reductase, gene murB (PXO_00806), UniProt B2SLC0, EC 1.3.1.98
  UDP-N-acetyl-alpha-D-muramate + NADP(+) = UDP-N-acetyl-3-O-(1-carboxyvinyl)-alpha-D-glucosamine + NADPH + H(+) [RHEA:12248]
  Cofactors: FAD
  Location: Cytoplasm
  Function: Cell wall formation.
  Evidence for the pathway: by sequence model
Member: UDP-N-acetylmuramate--L-alanine ligase, gene murC (PXO_04366), UniProt B2SNZ4, EC 6.3.2.8
  UDP-N-acetyl-alpha-D-muramate + L-alanine + ATP = UDP-N-acetyl-alpha-D-muramoyl-L-alanine + ADP + phosphate + H(+) [RHEA:23372]
  Location: Cytoplasm
  Function: Cell wall formation.
  Evidence for the pathway: by sequence model

Pathway: peptidoglycan biosynthesis (cell wall biogenesis) in Xanthomonas oryzae pv. oryzae (strain PXO99A).
